Reaction: C20 sphinganine (MNXM21816) + 2 a reduced b-type cytochrome (MNXM726611) + O2 (MNXM735438) = 2 an oxidized b-type cytochrome (MNXM726594) + (4R)-hydroxyeicosasphinganine (MNXM97061) + H2O (WATER)
Not balanced or not checked.

The same reaction in each source database:
- MetaCyc: C20 sphinganine + dioxygen + 2 a ferrocytochrome b5 + 2 H+ => C20 phytosphingosine + H2O + 2 a ferricytochrome b5

Names: sphingolipid C4-monooxygenase
EC numbers: 1.14.18.5 (sphingolipid C4-monooxygenase)
Source identifiers: MetaCyc RXN-20397
MetaNetX MNXR164783
